Acetylcysteine (cpd04181) in ModelSEED biochemistry

formula C5H8NO3S, charge -1, mass 162.0; SMILES CC(=O)N[C@@H](CS)C(=O)[O-]; InChIKey PWKSKIMOESPYIA-BYPYZUCNSA-M

Synonyms: (2R)-2-acetamido-3-sulfanylpropanoate; N-acetyl-L-cysteine; N-Acetyl-L-cysteine

KEGG C06809; MetaCyc CPD-9175; ChEBI 78236

Formed in:
- H+ [outside] + Acetylcysteine [outside] <=> H+ [inside] + Acetylcysteine [inside] (rxn12528)
- NADH + O2 + H+ + N-acetyl-S-(2-succino)-L-cysteine => H2O + NAD + Oxaloacetate + Acetylcysteine (rxn57515)
Consumed in:
- 2 O2 + H+ + Acetylcysteine + 2 3,4-AHBA => 4 H2O + CO2 + Grixazone B (rxn40454, EC 1.10.3.15)
- 2 O2 + Acetylcysteine + 2 3-amino-4-hydroxybenzaldehyde => 3 H2O + Formate + H+ + 1-[[2-(acetylamino)-2-carboxyethyl]thio]-2-amino-3-oxo-8-formyl-3H-phenoxiazine (rxn42994)
- Acetylcysteine + 2-(3-{3-[(1E)-prop-1-en-1-yl]oxiran-2-yl}oxiran-2-yl)-5,6-dihydropyridine <=> (2R)-3-{[1-(5,6-dihydropyridin-2-yl)-2-hydroxy-2-{3-[(1E)-prop-1-en-1-yl]oxiran-2-yl}ethyl]sulfanyl}-2-acetamidopropanoate (rxn44474)
- H2O + Acetylcysteine <=> Acetate + L-Cysteine (rxn57057)